EC 4.2.1.133: copal-8-ol diphosphate hydratase (BRENDA)
Reaction: (13E)-8alpha-hydroxylabd-13-en-15-yl diphosphate = geranylgeranyl diphosphate + H2O
Class: Lyases > Carbon-oxygen lyases > Hydro-lyases
Synonyms: CcCLS, CLS, copal-8-ol diphosphate synthase, Nt-CPS2
MetaCyc pathways: cis-abienol biosynthesis; labdane-type diterpenes biosynthesis

Protein:
- encodes a gene CPS2 orthologue, encoding for copal-8-ol diphosphate synthase, CLS, in other Solanum sp., but which here encodes a nonfunctional protein; Solanum habrochaites, Solanum lycopersicum [Matsuba 2013]
- A0A0M4MZ71; Tripterygium wilfordii [Hansen 2017]
- CLS (E2IHE0) (subsp. creticus, gene CcCLS); Cistus creticus [Falara 2010]
- CPS2 (G3CCC0); Nicotiana tabacum [Matsuba 2013]
- X4ZWN5 (i.e. Coleus barbatus or Plectranthus barbatus); Plectranthus barbatus [Pateraki 2014]

Reaction and mechanism:
- (13E)-8alpha-hydroxylabd-13-en-15-yl diphosphate = geranylgeranyl diphosphate + H2O (the class II diTPS reaction, which forms the bicyclic decalin core of labdanetype diterpenoids, is terminated either by deprotonation or by water capture of the diphosphate carbocation); Plectranthus barbatus [Pateraki 2014]

Natural substrates and products:
- CcCLS catalyzes the formation of stable bicyclic intermediate copal-8-ol diphosphate from geranylgeranyl diphosphate; Cistus creticus [Falara 2010]
- geranylgeranyl diphosphate + H2O <=> (13E)-8alpha-hydroxylabd-13-en-15-yl diphosphate; Plectranthus barbatus [Pateraki 2014]
- geranylgeranyl diphosphate + H2O <=> ent-(13E)-8alpha-hydroxylabd-13-en-15-yl diphosphate; Tripterygium wilfordii [Hansen 2017]

Substrates and products:
- compounds GC-MS analysis; Plectranthus barbatus [Pateraki 2014]
- coupled heterologous assays with a corresponding class I diTPS, TwTPS2; Tripterygium wilfordii [Hansen 2017]
- geranylgeranyl diphosphate + H2O -> (13E)-8alpha-hydroxylabd-13-en-15-yl diphosphate (product: i.e. copal-8-ol diphosphate); Nicotiana tabacum [Matsuba 2013]

Metals and ions:
- Mg2+ (required); Cistus creticus [Falara 2010]

Function:
- analysis of diterpenoids in oil bodies from Coleus forskohlii, overview; Plectranthus barbatus [Pateraki 2014]
- enzyme structure homology modelling based on an the crystal structure of the Arabidopsis thaliana ent-copalyl diphosphate synthase, EC 5.5.1.13, active structure analysis, structure-function relationship analysis, overview; Tripterygium wilfordii [Hansen 2017]
- evolution (protein-based phylogenetic analysis of plant diterpene synthases, overview); Cistus creticus [Falara 2010]
- evolution (the Solanaceae functional gene cluster evolved by duplication and divergence of TPS genes, together with alterations in substrate specificity to utilize cis-prenyl diphosphates and through the acquisition of CPT genes); Solanum lycopersicum, Solanum habrochaites, Nicotiana tabacum [Matsuba 2013]
- evolution (the enzyme is a class II diterpene synthase (diTPS) of specialized labdane-type metabolism. Evolutionary potential of enzymes of this family to drive rapid diversification of plant diterpene biosynthesis through neo-functionalization. Reaction mechanisms of class II diTPSs (a), and labdane-type diterpenes, overview); Tripterygium wilfordii [Hansen 2017]
- evolution (the enzyme is a class II diterpene synthase (diTPS), expression profiling and phylogenetic analysis of the CfTPS family. Coleus forskohlii diTPSs constitute a small gene family. Schematic overview of the biosynthetic routes from GGPP to specialized and general diterpenoids of the abietane, labdane, and ent-kaurene class); Plectranthus barbatus [Pateraki 2014]
- metabolism (copal-8-ol diphosphate, which is made from the all-trans geranylgeranyl diphosphate by copal-8-ol diphosphate synthase Nt-CPS2, is the substrate for Z-abienol synthase); Nicotiana tabacum [Matsuba 2013]
- metabolism (enzyme CfTPS2 synthesizes the intermediate copal-8-ol diphosphate,which in combination with CfTPS3 results in the stereospecific formation of (13R) manoyl oxide, while the combination of CfTPS1 an CfTPS3 or CfTPS4 leads to formation of miltiradiene, precursor of abietane diterpenoids in Coleus forskohlii, in combination with TPS14, (13R) and (13S) manoyl oxides are fomed); Plectranthus barbatus [Pateraki 2014]
- metabolism (the enzyme is a class II diterpene synthase (diTPS) of specialized labdane-type metabolism); Tripterygium wilfordii [Hansen 2017]
- physiological function (enzyme TwTPS21 catalyzes bicyclization of the linear C20 precursor geranylgeranyl diphosphate to ent-copal-8-ol diphosphate); Tripterygium wilfordii [Hansen 2017]
- physiological function (involvement of CfTPS2 in the formation of (13R) manoyl oxide en route to forskolin in root cork cells); Plectranthus barbatus [Pateraki 2014]
- physiological function (the enzyme is responsible for synthesis of copal-8-ol diphosphate, which is likely to be an intermediate in the biosynthesis of the oxygen-containing labdane-type diterpenes that are abundant in the resin of this plant. CLS is a putative key enzyme in the biosynthesis of oxygen-containing labdane-type diterpenes); Cistus creticus [Falara 2010]

Expression:
- up-regulated (enzyme expression is increased by wounding of leaves); Cistus creticus [Falara 2010]

Localisation:
- manoyl oxide is detected in root cork and, more specifically, in oil bodies isolated from this tissue, as well as in the root cortex and stele, stem, and flowers; Plectranthus barbatus [Pateraki 2014]
- oil body (localization of forskolin and (13R)-manoyl oxide in root cork oil bodies, overview. Small amounts are located also in a small number of oil bodies in stem cork tissue); Plectranthus barbatus [Pateraki 2014]

Source tissue:
- CcCLS is preferentially expressed in the trichomes, with higher transcript levels found in glands on young leaves than on fully expanded leaves, while CcCLS transcript levels increase after mechanical wounding; Cistus creticus [Falara 2010]
- cork (a specialized cell type containing characteristic structures with histochemical properties consistent with oil bodies); Plectranthus barbatus [Pateraki 2014]
- leaf (young); Cistus creticus [Falara 2010]
- root (cork cell); Plectranthus barbatus [Pateraki 2014]
- trichome (of young leaves); Cistus creticus [Falara 2010]

Variants:
- using site-directed mutagenesis, a panel of six variants, where one, or both positions are exchanged between the enzymes TPS14 and TPS21, i.e. kolavenyl diphosphate synthase and copal-8-ol diphosphate hydratase. In coupled heterologous assays with a corresponding class I diTPS, TwTPS2, complete product interchange is observed in variants with both reciprocal mutations, while substitutions of either residue give mixed product profiles. Two mutants, TwTPS14:Y265H and TwTPS21:A325V, also produce ent-copalyl diphosphate, highlighting the evolutionary potential of enzymes of this family to drive rapid diversification of plant diterpene biosynthesis through neo-functionalization; Tripterygium wilfordii [Hansen 2017]
- A325V (site-directed mutagenesis, the mutant shows substrate specificity of EC 5.5.1.28 in contrast to wild-type); Tripterygium wilfordii [Hansen 2017]
- H265Y (site-directed mutagenesis, the mutant shows substrate specificity of EC 5.5.1.28 in contrast to wild-type); Tripterygium wilfordii [Hansen 2017]
- H265Y/A325V (site-directed mutagenesis, the mutant shows substrate specificity of EC 5.5.1.28 in contrast to wild-type); Tripterygium wilfordii [Hansen 2017]

pH optimum:
- 8 (assay at); Cistus creticus [Falara 2010]

Temperature optimum:
- 30 °C (assay at); Cistus creticus [Falara 2010]

Cloning:
- gene CcCLS, DNA and amino acid sequence determination, analysis, and comparisons, cloning from cDNA library, expression in Escherichia coli; Cistus creticus [Falara 2010]
- gene CPS2, located in a gene cluster on chromosome 8, DNA and amino acid sequence determination and analysis, phylogenetic analysis, genetic organization; Solanum lycopersicum, Solanum habrochaites [Matsuba 2013]
- gene Nt-CPS2, located in a gene cluster on chromosome 8, DNA and amino acid sequence determination and analysis, phylogenetic analysis, genetic organization; Nicotiana tabacum [Matsuba 2013]
- gene TPS2, phylogenetic analysis; Plectranthus barbatus [Pateraki 2014]
- gene TPS21, functional recombinant expression of wild-type and mutant enzymes in Nicotiana benthamiana leaves, and to increase expression level and elevate the GGDP pool, the p19 suppressor of gene silencing and Coleus forskohlii 1-deoxy-D-xylulose 5-phosphate synthase (CfDXS) and GGDP synthase (CfGGDPS) are coexpressed; Tripterygium wilfordii [Hansen 2017]

Purification:
- recombinant CcCLS from Escherichia coli by affinity chromatography; Cistus creticus [Falara 2010]

Names used:
- CcCLS; Cistus creticus [Falara 2010]
- CfTPS2; Plectranthus barbatus [Pateraki 2014]
- CLS; Nicotiana tabacum [Matsuba 2013]
- copal-8-ol diphosphate synthase; Cistus creticus, Nicotiana tabacum [Falara 2010, Matsuba 2013]
- Nt-CPS2; Nicotiana tabacum [Matsuba 2013]
- TPS2; Plectranthus barbatus [Pateraki 2014]
- TPS21; Tripterygium wilfordii [Hansen 2017]
- TwTPS21; Tripterygium wilfordii [Hansen 2017]

References:
[Falara 2010] Falara, V.; Pichersky, E.; Kanellis, A.K. A copal-8-ol diphosphate synthase from the angiosperm Cistus creticus subsp. creticus is a putative key enzyme for the formation of pharmacologically active, oxygen-containing labdane-type diterpenes (2010), Plant Physiol., 154, 301-310.
[Matsuba 2013] Matsuba, Y.; Nguyen, T.T.; Wiegert, K.; Falara, V.; Gonzales-Vigil, E.; Leong, B.; Schaefer, P.; Kudrna, D.; Wing, R.A.; Bolger, A.M.; Usadel, B.; Tissier, A.; Fernie, A.R.; Barry, C.S.; Pichersky, E. Evolution of a complex locus for terpene biosynthesis in Solanum (2013), Plant Cell, 25, 2022-2036.
[Pateraki 2014] Pateraki, I.; Andersen-Ranberg, J.; Hamberger, B.; Heskes, A.M.; Martens, H.J.; Zerbe, P.; Bach, S.S.; Moller, B.L.; Bohlmann, J.; Hamberger, B. Manoyl oxide (13R), the biosynthetic precursor of forskolin, is synthesized in specialized root cork cells in Coleus forskohlii (2014), Plant Physiol., 164, 1222-1236 .
[Hansen 2017] Hansen, N.L.; Nissen, J.N.; Hamberger, B. Two residues determine the product profile of the class II diterpene synthases TPS14 and TPS21 of Tripterygium wilfordii (2017), Phytochemistry, 138, 52-56 .